SynGO synapse annotation of Arpc3
Organism: Mus musculus
Type: Gene Ontology causal activity model
Rationale: Figure 5: Presynaptic Arpc3 knockout negatively regulates release probability and synaptic vesicle replenishment. Presynaptic Arpc3 deletion in excitatory and inhibitory neurons increased the amplitude, charge, and decay time constants of single evoked EPSCs. It also decreased PPR across interstimulus intervals, suggesting an increased release probability. Figure 7: Arpc3 knockout occludes replenishment rate changes by presynaptic Rac1. "To directly test whether Rac1 and Arp2/3 act in the same pathway, we next expressed the Rac1 inhibitory peptide in presynaptic Arpc3 WT or KO neurons. Arpc3fl/fl;Ai14 neurons were electroporated with W56-Synapsin (or the scrambled control) along with the red-shifted opsin ChrimsonR (Klapoetke et al., 2014), and then sparsely seeded amongst WT neurons (Figure 7A-B). Similarly to before, AAV-hSyn-Cre was added to half of the coverslips on DIV10, and red-light-evoked responses were recorded from postsynaptic WT neurons on DIV16-18. As expected, in presynaptic Arpc3 WT neurons, presynaptic Rac1 inhibition increased vesicle replenishment rate at both excitatory and inhibitory synapses (Figure 7C,E). In presynaptic Arpc3 KO neurons expressing the scrambled control, the vesicle replenishment rate was similarly increased, also as expected (Figure 7D,F). However, in presynaptic Arpc3 KO neurons expressing the Rac1 inhibitory peptide, there was no additional increase in the vesicle replenishment rate. This occlusion shows that Arp2/3, and thus actin remodeling, is likely required for Rac1 to alter synaptic vesicle replenishment in presynaptic terminals. However, it is still possible that vesicle replenishment may have reached the upper limit from the loss of Arp2/3 alone, with no additional vesicles whose replenishment could be increased upon Rac1 inhibition.". Experimental description: M&M: "C57BL/6J mice (stock #000664) and H11Cas9 mice (stock #028239) were purchased from The Jackson Laboratory. Rac1fl/fl and Arpc3fl/fl;Ai14(Rosa26) mice have been described previously (Chrostek et al., 2006; Kim et al., 2015)."
Gene products: Arpc3

Annotated activities:
1. activity of Arpc3 [PMID 34269176]
   part of: regulation of synaptic vesicle endocytosis [PMID 34269176]